N-acetylaspartylglutamate synthase
Rhea reaction RHEA:40035

Enzyme classification: EC 6.3.2.41, N-acetylaspartylglutamate synthase
Equation: N-acetyl-L-aspartate + L-glutamate + ATP = N-acetyl-L-aspartyl-L-glutamate + ADP + phosphate + H(+)
Left side:
- N-acetyl-L-aspartate [N-acetyl-L-aspartate(2−)]: CHEBI:16953; formula C6H7NO5, charge -2; SMILES CC(=O)N[C@@H](CC(=O)[O-])C(=O)[O-]
- L-glutamate [L-glutamate(1−)]: CHEBI:29985; formula C5H8NO4, charge -1; SMILES [NH3+][C@@H](CCC(=O)[O-])C(=O)[O-]
- ATP [ATP(4−)]: CHEBI:30616; formula C10H12N5O13P3, charge -4; SMILES Nc1ncnc2c1ncn2[C@@H]1O[C@H](COP(=O)([O-])OP(=O)([O-])OP(=O)([O-])[O-])[C@@H](O)[C@H]1O
Right side:
- N-acetyl-L-aspartyl-L-glutamate [Ac-Asp-Glu(3−)]: CHEBI:76931; formula C11H13N2O8, charge -3; SMILES CC(=O)N[C@@H](CC(=O)[O-])C(=O)N[C@@H](CCC(=O)[O-])C(=O)[O-]
- ADP [ADP(3−)]: CHEBI:456216; formula C10H12N5O10P2, charge -3; SMILES Nc1ncnc2c1ncn2[C@@H]1O[C@H](COP(=O)([O-])OP(=O)([O-])[O-])[C@@H](O)[C@H]1O
- phosphate [hydrogenphosphate]: CHEBI:43474; formula HO4P, charge -2; SMILES O=P([O-])([O-])O
- H(+) [hydron]: CHEBI:15378; formula H, charge 1; SMILES [H+]
Reaction SMILES (left to right): CC(=O)N[C@@H](CC(=O)[O-])C(=O)[O-].[NH3+][C@@H](CCC(=O)[O-])C(=O)[O-].NC1=NC=NC2=C1N=CN2[C@@H]1O[C@H](COP(=O)([O-])OP(=O)([O-])OP(=O)([O-])[O-])[C@@H](O)[C@H]1O>>CC(=O)N[C@@H](CC(=O)[O-])C(=O)N[C@@H](CCC(=O)[O-])C(=O)[O-].NC1=NC=NC2=C1N=CN2[C@@H]1O[C@H](COP(=O)([O-])OP(=O)([O-])[O-])[C@@H](O)[C@H]1O.O=P([O-])([O-])O.[H+]
Status: approved, chemically balanced.
Cross-references: Reactome R-HSA-8942575.3; MetaCyc RXN-15265; KEGG R10678

Enzymes curated in Swiss-Prot (6 proteins, 4 organisms):
- Mus musculus (Mouse): Rimkla, N-acetylaspartylglutamate synthase A (Q6PFX8; experimental; PMID:20657015, PMID:21454531); Rimklb, Beta-citrylglutamate synthase B (Q80WS1; experimental; PMID:20643647, PMID:20657015)
- Bos taurus (Bovine): RIMKLB, Beta-citrylglutamate synthase B (Q0VCE9; by similarity)
- Danio rerio (Zebrafish) (Brachydanio rerio): rimklb, Beta-citrylglutamate synthase B (Q66HZ2; by similarity)
- Homo sapiens (Human): RIMKLA, N-acetylaspartylglutamate synthase A (Q8IXN7; by similarity); RIMKLB, Beta-citrylglutamate synthase B (Q9ULI2; by similarity)

Literature: PMID:20643647
